COL16A1: pathway-derived functional interactions
Reactome functional interaction network. Organism: Homo sapiens.

- COL16A1 acts on [catalysis, same complex] FYN.
- COL16A1 is acted on by [catalysis, same complex, shared input] PTK2, PTK2B.
- COL16A1 is acted on by [catalysis] CRTAP, MMP9, P3H1, PPIB.
- COL16A1 is functionally linked, without direction, to [same complex, shared input] ACTB, ACTBL2, ACTG1, ACTN1, ACTN2, ACTN4, CAV1, DMBT1, FLNA, FLNB, ITGA1, ITGA10, ITGA11, ITGA2, ITGA2B, ITGA3, ITGA4, ITGA5, ITGA6, ITGA7, ITGA8, ITGA9, ITGAD, ITGAE, ITGAL, ITGAM, ITGAV, ITGAX, ITGB1, ITGB2, ITGB4, ITGB5, ITGB6, ITGB7, ITGB8, ITGBL1, SERPINH1, VCL.
- COL16A1 is functionally linked, without direction, to [same complex] FN1, LAMA1, LAMA2, LAMA3, LAMA4, LAMA5, LAMB1, LAMB2, LAMB3, LAMB4, LAMC1, LAMC2, LAMC3, NTN4.
- COL16A1 is functionally linked, without direction, to [shared input] LIMS1, PARVA, PARVB.